Pathway: GMP biosynthesis
Organism: Acetivibrio thermocellus (strain ATCC 27405 / DSM 1237 / JCM 9322 / NBRC 103400 / NCIMB 10682 / NRRL B-4536 / VPI 7372) (Clostridium thermocellum)

Class: Purine metabolism

Sub-pathway: GMP from XMP (L-Gln route)
Step 1 of 1: GMP synthase [glutamine-hydrolyzing], gene guaA (Cthe_0375), UniProt A3DCD4, EC 6.3.5.2
  XMP + L-glutamine + ATP + H2O = GMP + L-glutamate + AMP + diphosphate + 2 H(+) [RHEA:11680]
  Function: Catalyzes the synthesis of GMP from XMP.
  Evidence for the pathway: by sequence model
